Relations of Homo sapiens GPX6 in Recon X, through Pathway Commons
The pairs below are inferred automatically from reactions and complexes. Any citations are for those, not for the pair itself.

GPX6 catalyses a step that follows the step catalysed by AOC1 [PMID 3619451, 3693360, 7040832, 8144586, 9639555, 10047787 and 3 more]; LPO [PMID 3619451, 9665099, 10600166, 10753880, 11013238]; RPIA [PMID 3619451, 6403048, 12072962, 15795708, 17006978]; SLC7A9 [PMID 3619451, 11076394, 11076396, 14579113]; SOD3 [PMID 3476950, 3619451, 3693360, 6961438, 7172448, 9228011 and 5 more].
GPX6 catalyses a step that precedes the step catalysed by LPO [PMID 3619451, 9665099, 10600166, 10753880, 11013238]; RPIA [PMID 3619451, 6403048, 12072962, 15795708, 17006978]; SLC7A9 [PMID 3619451, 11076394, 11076396, 14579113].
GPX6 controls consumption of (5Z,9E,14Z)-(8xi,11R,12S)-11,12-epoxy-8-hydroxyicosa-5,9,14-trienoate [PMID 2377602, 3942774, 9837935, 10224163]; glutathionate(1-) [PMID 3619451]; glutathione disulfide(2-) [PMID 3619451]; hydrogen peroxide [PMID 3619451, 3693360, 9639555, 18936159, 19219623].
GPX6 controls production of (5Z,9E,14Z)-(8xi,11R,12S)-11,12-epoxy-8-hydroxyicosa-5,9,14-trienoate [PMID 2377602, 3942774, 9837935, 10224163]; glutathionate(1-) [PMID 3619451]; glutathione disulfide(2-) [PMID 3619451, 3693360, 9639555, 18936159, 19219623]; hydrogen peroxide [PMID 3619451].